2,4-O-digalloyl-1,3,6-tri-O-beta-D-galloylglucose (cpd25511) in ModelSEED biochemistry

formula C55H39O34, charge -1, mass 1244.0; SMILES O=C(OC[C@H]1O[C@@H](OC(=O)c2cc(O)c(O)c(O)c2)[C@H](OC(=O)c2cc(O)c(O)c(OC(=O)c3cc(O)c([O-])c(O)c3)c2)[C@@H](OC(=O)c2cc(O)c(O)c(O)c2)[C@@H]1OC(=O)c1cc(O)c(O)c(OC(=O)c2cc(O)c(O)c(O)c2)c1)c1cc(O)c(O)c(O)c1; InChIKey KRUHGJUVSMJNKV-YIVDHKKMSA-M

MetaCyc CPD-8956

Formed in:
- beta-Glucogallin + 2-O-digalloyl-1,3,4,6-tetra-O-beta-D-galloylglucose <=> beta-D-Glucose + 2,4-O-digalloyl-1,3,6-tri-O-beta-D-galloylglucose (rxn25110, EC 2.3.1.-)
- beta-Glucogallin + 4-O-digalloyl-1,2,3,6-tetra-O-beta-D-galloylglucose <=> beta-D-Glucose + 2,4-O-digalloyl-1,3,6-tri-O-beta-D-galloylglucose (rxn25112, EC 2.3.1.-)
- beta-Glucogallin + 4-O-digalloyl-1,2,3,6-tetra-O-beta-D-galloylglucose <=> D-Glucose + 2,4-O-digalloyl-1,3,6-tri-O-beta-D-galloylglucose (rxn42357)
- beta-Glucogallin + 2-O-digalloyl-1,3,4,6-tetra-O-beta-D-galloylglucose <=> D-Glucose + 2,4-O-digalloyl-1,3,6-tri-O-beta-D-galloylglucose (rxn44992)